Bmp1-dibromopyrrole-2-carboxylate (cpd36542) in ModelSEED biochemistry

formula C19H27Br2N4O9PR2S, charge 0; SMILES *[NH2+][C@@H](COP(=O)([O-])OCC(C)(C)[C@@H](O)C(=O)NCCC(=O)NCCSC(=O)c1cc(Br)c(Br)[nH]1)C(*)=O

Synonyms: O-[S-(4,5-dibromopyrrole-2-carbonyl)pantetheine-4'-phosphoryl]serine residue; a 4,5-dibromo-1H-pyrrole-2-carbonyl-[Bmp1 prolyl-carrier protein]

MetaCyc Bmp1-dibromopyrrole-2-carboxylate; ChEBI 140455

Formed in:
- O2 + H+ + HBr + FADH2 + Bmp1-monobromopyrrole-2-carboxylate <=> 2 H2O + FAD + Bmp1-dibromopyrrole-2-carboxylate (rxn40968)
Consumed in:
- O2 + H+ + HBr + FADH2 + Bmp1-dibromopyrrole-2-carboxylate <=> 2 H2O + FAD + Bmp1-tribromopyrrole-2-carboxylate (rxn43226)